An enzyme

Reaction:
* (1) D-glucopyranose + NADP+ = D-glucono-1,5-lactone + NADPH + H+
* (2) D-galactopyranose + NADP+ = D-galactono-1,5-lactone + NADPH + H+

Reactions in KEGG:
* D-Glucose + NADP+ <=> D-Glucono-1,5-lactone + NADPH + H+ (R07147)
* D-Galactose + NADP+ <=> D-Galactono-1,5-lactone + NADPH + H+ (R01096)

Substrates:
* D-glucopyranose; NADP+; D-galactopyranose

Products:
* D-glucono-1,5-lactone; NADPH; H+; D-galactono-1,5-lactone

Pathways:
* Pentose phosphate pathway (map00030)
* Galactose metabolism (map00052)
* Metabolic pathways (map01100)
* Biosynthesis of secondary metabolites (map01110)

This enzyme is glucose/galactose 1-dehydrogenase.
EC 1.1.1.360
Class: Oxidoreductases > Acting on the CH-OH group of donors > With NAD+ or NADP+ as acceptor
Systematic name: D-glucose/D-galactose 1-dehydrogenase (NADPH)
Also called: GdhA; dual-specific glucose/galactose dehydrogenase; glucose (galactose) dehydrogenase; glucose/galactose dehydrogenase

Comment:
* A zinc protein. The enzyme from the archaeon Picrophilus torridus is involved in glucose and galactose catabolism via the nonphosphorylative variant of the Entner-Doudoroff pathway. It shows 20-fold higher activity with NADP+ compared to NAD+. The oxidation of D-glucose and D-galactose is catalysed at a comparable rate (cf. EC 1.1.1.119, glucose 1-dehydrogenase (NADP+) and EC 1.1.1.120, galactose 1-dehydrogenase (NADP+)).

Orthologs:
* glucose/galactose 1-dehydrogenase (NADP+) (gdh2, gdhA, K18124)

History:
* EC 1.1.1.360 created 2013

References:
* Angelov A et al. Properties of the recombinant glucose/galactose dehydrogenase from the extreme thermoacidophile, Picrophilus torridus. FEBS J 272:1054-62 (2005) PMID:15691337
* Milburn CC et al. The structural basis of substrate promiscuity in glucose dehydrogenase from the hyperthermophilic archaeon Sulfolobus solfataricus. J Biol Chem 281:14796-804 (2006) PMID:16556607
